ICI 118551
Oryctolagus cuniculus, Comparative Toxicogenomics Database, MeSH C026777

ICI 118551 binds to protein:
- ADRB2 (PMID 2462161)

Interactions in context:
- ICI 118551 inhibits the reaction [CGP 12177 binds to ADRB2 protein] (PMID 2462161)
